Kinetic measurements of one enzymatic reaction
Streptomyces kanamyceticus: 2'-deamino-2'-hydroxyneamine 1-alpha-D-kanosaminyltransferase (EC 2.4.1.301), kanE (Q65CC7). Source: Discovery of parallel pathways of kanamycin biosynthesis allows antibiotic manipulation (PMID 21983602).
  forward direction

Reaction: Paromamine + UDP-kanosamine <-> UDP + Kanamycin C (SABIO-RK)